Organism: Methanopyrus kandleri (strain AV19 / DSM 6324 / JCM 9639 / NBRC 100938)

Sub-pathway: (R)-mevalonate from acetyl-CoA
Step 2 of 3: Hydroxymethylglutaryl-CoA synthase, gene MK1379, UniProt Q8TVL0, EC 2.3.3.10
  acetoacetyl-CoA + acetyl-CoA + H2O => (3S)-3-hydroxy-3-methylglutaryl-CoA + CoA + H(+) [RHEA:10188]
  Evidence for the pathway: by sequence model

Pathway: (R)-mevalonate biosynthesis (metabolic intermediate biosynthesis) in Methanopyrus kandleri (strain AV19 / DSM 6324 / JCM 9639 / NBRC 100938).
